EC 7.1.1.7: quinol oxidase (electrogenic, proton-motive force generating) (BRENDA)
BRENDA pathways: oxidative phosphorylation
MetaCyc pathways: D-lactate to cytochrome bo oxidase electron transfer; NADH to cytochrome bd oxidase electron transfer I; NADH to cytochrome bd oxidase electron transfer II; NADH to cytochrome bo oxidase electron transfer I; NADH to cytochrome bo oxidase electron transfer II; aerobic respiration III (alternative oxidase pathway); firefly bioluminescence; glycerol-3-phosphate to cytochrome bo oxidase electron transfer; proline to cytochrome bo oxidase electron transfer; pyruvate to cytochrome bd oxidase electron transfer; pyruvate to cytochrome bo oxidase electron transfer; succinate to cytochrome bd oxidase electron transfer; succinate to cytochrome bo oxidase electron transfer

Protein:
- Escherichia coli, Magnetospirillum fulvum, Pararhodospirillum photometricum, Rhodopseudomonas palustris, Rhodopseudomonas palustris HaA2, Rhodovulum sp. PH10, Salmonella sp., Corynebacterium glutamicum, Mycolicibacterium smegmatis, Mycolicibacterium smegmatis mc(2)155, Streptomyces coelicolor, Streptomyces coelicolor A3(2) [Lenn 2008, Miller 1988, Giuffre 2014, Degli Esposti 2015, Jones-Carson 2016, Toyoda 2016, Lu 2015, Dadashipour 2018]
- A0A0D6AXR3; Rhodovulum sulfidophilum [Degli Esposti 2015]
- appB (P26458) (subunit 2); Escherichia coli [Sturr 1996]
- cydA (B2HQZ0), cydB (B2HQY9) (B2HQZ0 i.e. subunit cydA, B2HQY9 i.e. subunit cydB); Mycobacterium marinum, Mycobacterium marinum ATCC BAA-535 [Boot 2017]
- cydA (P0ABJ9) (cydA (P0ABJ9): and P0ABK2 and P56100 P0ABJ9 i.e. subunit cydA, P0ABK2 i.e. subunit cydB, P56100 i.e. subunit cydX; EC958); Escherichia coli [Shepherd 2016]
- cydA (P0ABJ9) (subunit cydA); Escherichia coli [Paulus 2012]
- cydA (P0ABJ9), cydB (P0ABK2); Escherichia coli [Degli Esposti 2015]
- cydA (P0ABJ9), cydB (P0ABK2) (cydA (P0ABJ9): subunit cydA; cydB (P0ABK2): subunit cydB); Escherichia coli [Yang 2007]
- cydA (P0ABJ9), cydB (P0ABK2), cydX (P56100) (P0ABJ9 i.e. subunit cydA, P0ABK2 i.e. subunit cydB, P56100 i.e. subunit cydX); Escherichia coli [Korshunov 2016, Siletsky 2017, Forte 2016, Al-Attar 2016]
- cydA (P0ABJ9), cydB (P0ABK2), cydX (P56100) (cydA (P0ABJ9), cydB (P0ABK2), cydX (P56100): P0ABJ9 i.e. subunit cydA, P0ABK2 i.e. subunit cydB, P56100 i.e. subunit cydX); Escherichia coli [Borisov 2015, Siletsky 2016]
- cydA (P94364), cydB (P94365); Bacillus subtilis, Bacillus subtilis 168 [Degli Esposti 2015]
- cydA (Q927C3), cydB (Q927C4) (Q927C3 i.e. subunit cydA, Q927C4 i.e. subunit cydB); Listeria monocytogenes serotype 1/2a, Listeria monocytogenes serotype 1/2a ATCC BAA-679 [Corbett 2017]
- S6CX21, S6D686; Acetobacter pasteurianus, Acetobacter pasteurianus 386B [Degli Esposti 2015]

Natural substrates and products:
- 2 ubiquinol + O2 + 4 H+[side 1] -> 2 ubiquinone + 2 H2O + 4 H+[side 2] (respiratory terminal oxidase); Escherichia coli [Lenn 2008]
- ubiquinol + O2 + H+[side 1] -> ubiquinone + H2O + H+[side 2]; Escherichia coli, Rhodopseudomonas palustris, Magnetospirillum fulvum, Bacillus subtilis, Rhodovulum sulfidophilum, Acetobacter pasteurianus, Rhodovulum sp. PH10, Pararhodospirillum photometricum, Rhodopseudomonas palustris HaA2, Bacillus subtilis 168, Acetobacter pasteurianus 386B, Salmonella sp., Corynebacterium glutamicum, Mycolicibacterium smegmatis, Mycolicibacterium smegmatis mc(2)155 [Giuffre 2014, Degli Esposti 2015, Jones-Carson 2016, Toyoda 2016, Siletsky 2016, Lu 2015]

Substrates and products:
- after the initial binding of O2, the OO bond is heterolytically cleaved to yield a kinetically competent heme d oxoferryl porphyrin pi-cation radical intermediate magnetically interacting with heme b595. This intermediate accumulates to 0.75-0.85 per enzyme in agreement with its much higher rate of formation at 20000 per s compared with its rate of decay of 1900 per s. The intermediate is next converted to a short lived heme d oxoferryl in a phase kinetically matched to the oxidation of heme b558 before completion of the reaction. The results indicate that cytochrome bd oxidases break the O-O bond in a single four-electron transfer without a peroxide intermediate. The fourth electron is donated by the porphyrin moiety rather than by a nearby amino acid; Escherichia coli [Paulus 2012]
- enzyme additionally catalyzes oxidation of N,N,N',N'-tetramethyl-p-phenylenediamine. This reaction is sensitive to inhibition by cyanide; Escherichia coli [Sturr 1996]
- purified cytochrome bd in turnover with O2 is able to metabolize ONOO- with an apparent turnover rate as high as about 10 mol ONOO- per mol of enzyme and per s at 25°C; Escherichia coli [Borisov 2015]
- 2 1,4-naphthoquinol + O2 + 4 H+[side 1] -> 2 1,4-naphthoquinone + 2 H2O + 4 H+[side 2]; Escherichia coli [Sturr 1996]
- 2 2,3-dimethoxy-5-methyl-1,4-benzoquinol + O2 + 4 H+[side 1] -> 2 2,3-dimethoxy-5-methyl-1,4-benzoquinone + 2 H2O + 4 H+[side 2]; Escherichia coli [Sturr 1996]
- 2 decylubiquinol + O2[side 2] + 4 H+[side 2] -> 2 decylubiquinone + 2 H2O[side 2] + 4 H+[side 1]; Escherichia coli [Al-Attar 2016]
- 2 duroquinol + O2 + 4 H+[side 1] -> 2 duroquinone + 2 H2O + 4 H+[side 2]; Escherichia coli [Sturr 1996]
- 2 menadiol + O2 + 4 H+[side 1] -> 2 menadione + 2 H2O + 4 H+[side 2]; Escherichia coli [Sturr 1996]
- 2 ubiquinol + O2 + 4 H+[side 1] -> 2 ubiquinone + 2 H2O + 4 H+[side 2]; Escherichia coli [Lenn 2008]
- decylubiquinol + H2O2[side 2] + 2 H+[side 2] -> decylubiquinone + H2O[side 2] + 2 H+[side 1]; Escherichia coli [Al-Attar 2016]
- menadiol + O2 + H+[side 1] -> menadione + H2O + H+[side 2]; Mycolicibacterium smegmatis, Mycolicibacterium smegmatis mc(2)155 [Lu 2015]

Cofactors:
- heme; Escherichia coli, Rhodopseudomonas palustris, Magnetospirillum fulvum, Bacillus subtilis, Rhodovulum sulfidophilum, Acetobacter pasteurianus, Rhodovulum sp. PH10, Pararhodospirillum photometricum, Salmonella sp., Corynebacterium glutamicum, Mycolicibacterium smegmatis [Giuffre 2014, Borisov 2015, Degli Esposti 2015, Jones-Carson 2016, Toyoda 2016, Lu 2015, Shepherd 2016]
- heme (the enzyme contains one low-spin haem (b558) and the two high-spin haems (b595 and d) as the redox-active cofactors); Escherichia coli [Siletsky 2016]

Inhibitors (-):
- enzyme is insensitive to sulfide up to 0.058 mM; Escherichia coli [Forte 2016]
- aurachin D (more than 90% inhibition at 0.005 mM); Mycolicibacterium smegmatis [Lu 2015]
- NO (reversible inhibition); Escherichia coli [Al-Attar 2016]
- peroxynitrite (addition of ONOO- to cytochrome bd in turnover with ascorbate and N,N,N',N'-tetramethyl-p-phenylenediamine causes the irreversible inhibition of about 15% of the enzyme fraction, due to the NO radical generated from ONOO-. Addition of ONOO- to cells expressing cytochrome bd as the only terminal oxidase, causes about 5% irreversible inhibition of O2 consumption. Purified cytochrome bd in turnover with O2 is able to metabolize ONOO- with an apparent turnover rate as high as about 10 mol ONOO- per mol of enzyme and per s at 25°C); Escherichia coli [Borisov 2015]

KM:
- 0.072 mM for decylubiquinol (pH 7.0, temperature not specified in the publication); Escherichia coli [Al-Attar 2016]
- 6.6 mM for H2O2[side 2] (pH 7.0, temperature not specified in the publication); Escherichia coli [Al-Attar 2016]

kcat:
- 101 s-1 for H2O2[side 2] (pH 7.0, temperature not specified in the publication); Escherichia coli [Al-Attar 2016]

kcat/KM:
- 15 mM-1 s-1 for H2O2[side 2] (pH 7.0, temperature not specified in the publication); Escherichia coli [Al-Attar 2016]

Specific activity:
- 1 µmol/min/mg (substrate 2,4-dimethoxy-5-methyl-1,4-benzoquinol, pH 6.3, 37°C); Escherichia coli [Sturr 1996]
- 15.3 µmol/min/mg (substrate menadiol, pH 6.3, 37°C); Escherichia coli [Sturr 1996]
- 17.1 µmol/min/mg (substrate menadiol, presence of 50 mM NCl, pH 6.3, 37°C); Escherichia coli [Sturr 1996]
- 17.3 µmol/min/mg (substrate menadiol, presence of 50 mM KCl, pH 6.3, 37°C); Escherichia coli [Sturr 1996]
- 6.2 µmol/min/mg (substrate duroquinol, pH 6.3, 37°C); Escherichia coli [Sturr 1996]
- 7.7 µmol/min/mg (substrate 1,4-naphtoquinol, pH 6.3, 37°C); Escherichia coli [Sturr 1996]

Function:
- physiological function (besides its oxidase activity, cytochrome bd is a genuine quinol peroxidase that reduces hydrogen peroxide to water. The enzyme does not display catalase activity); Escherichia coli [Al-Attar 2016]
- physiological function (both cytochrome bd-type CydAB, EDC 7.1.1.7, and cytochrome aa3-type menaquinol QoxAB oxidase, EC 7.1.1.5, are used for respiration under different oxygen tensions. Possession of both terminal oxidases is important in infection. In air, the CydAB bd-type oxidase is essential for aerobic respiration and intracellular replication, and cydAB mutants are highly attenuated in mice. At 1% O2 (vol/vol), both oxidases are functional, and the presence of either is sufficient for aerobic respiration and intracellular replication. At 0.2% O2 (vol/vol), both oxidases are necessary for maximum growth); Listeria monocytogenes serotype 1/2a [Corbett 2017]
- physiological function (in respiratory mutants, both O2-consumption and aerobic growth are unaffected by up to 200 microM sulfide when cytochrome bd-I or bd-II enzyme actes as the only terminal oxidase. Wild-type Escherichia coli shows sulfide-insensitive respiration and growth under conditions favouring the expression of bd oxidases); Escherichia coli [Forte 2016]
- physiological function (induction of cytochrome bd helps Salmonella grow and respire in the presence of inhibitory nitric oxide); Salmonella sp. [Jones-Carson 2016]
- physiological function (the bd oxidase functions in controlling electron flux. A mutant lacking the cytochrome bd oxidase shows developmental defects during growth on buffered rich medium plates with glucose as the energy substrate. Cytochrome bd oxidase is essential for the bacterium to grow and complete its developmental cycle under oxygen limitation); Streptomyces coelicolor [Dadashipour 2018]
- physiological function (the enzyme contributes to bacterial resistance to nitric oxide and hydrogen peroxide); Escherichia coli [Borisov 2015]
- physiological function (the enzyme is important for survival of Mycobacterium smegmatis under peroxide and antibiotic-induced stress); Mycolicibacterium smegmatis [Lu 2015]
- physiological function (the expression of cytochrome bd enhances bacterial tolerance to nitrosative stress); Escherichia coli [Giuffre 2014]
- physiological function (the interheme electron backflow reaction induced by photodissociation of CO from heme d in one-electron reduced cytochrome bd-I comprises two kinetically different phases: the fast electron transfer from heme d to heme b595 within 0.2-1.5 micros and the slower electron equilibration with tau of about 16 micros. At 200 ns, there is no electron transfer); Escherichia coli [Siletsky 2016]
- physiological function (the unresolved photodissociation of CO is followed by a four-phased recombination with characteristic times of about 20 micros, 250 micros, 1.1 ms, and 24 ms. The 20x02micros phase most likely reflects bimolecular recombination of CO with heme d. The 250x02micros phase is heterogeneous and includes recombination of CO with about 7% of heme b595 and transition of heme d from a pentacoordinate to a transient hexacoordinate state in this enzyme population. The 24x02ms transition probably reflects a return of heme d to the pentacoordinate state in the same protein fraction. The 1.1x02ms phase reflects a recombination of CO with about 15% of heme b558); Escherichia coli [Siletsky 2017]
- physiological function (when cystine is provided and sulfide levels rise, Escherichia coli becomes strictly dependent upon cytochrome bd oxidase for continued respiration. Low-micromolar levels of sulfide inhibit the proton-pumping cytochrome bo oxidase. In the absence of the back-up cytochrome bd oxidase, growth fails. Exogenous sulfide elicits the same effect); Escherichia coli [Korshunov 2016]
- physiological function loss of the flavohemoglobin Hmp and cytochrome bd-I elicit high sensitivity to NO-mediated growth inhibition. The subunits cydAB mutant displays an attenuated colonisation phenotype in a mouse model after 2 days; Escherichia coli [Shepherd 2016]
- physiological function the enzyme contributes to Escherichia coli survival in the mouse bladder Escherichia coli; Escherichia coli [Shepherd 2016]

Expression:
- expression is not induced by inhibitors of protein-, DNA- or RNA synthesis; Mycobacterium marinum [Boot 2017]
- up-regulated (expression is induced by mycolic acid biosynthesis inhibitors such as isoniazid and especially by drugs targeting oxidative phosphorylation); Mycobacterium marinum [Boot 2017]
- up-regulated (the enzyme is upregulated under oxygen-deprived conditions); Corynebacterium glutamicum [Toyoda 2016]

Localisation:
- cytoplasm (the cytochrome bd-I complexis concentrated in mobile patches in the plasma membrane); Escherichia coli [Lenn 2008]
- membrane; Escherichia coli [Siletsky 2016, Al-Attar 2016]

Source tissue:
- spore (level of the catalytic subunit, CydA, of the bd oxidase is low in spore extracts derived from the wild type, and is upregulated in a mutant lacking the bcc-aa3 supercomplex, EC 7.1.1.5); Streptomyces coelicolor [Dadashipour 2018]

Variants:
- D239A (mutation in subunit cydA. Mutant is not able to confer the ability to grow aerobically to a strain that has no genomically encoded respiratory oxidases. Heme content similar to wild-type, complete loss of ubiquinol oxidase activity); Escherichia coli [Yang 2007]
- D239N (mutation in subunit cydA. Mutant is not able to confer the ability to grow aerobically to a strain that has no genomically encoded respiratory oxidases. Heme content similar to wild-type, complete loss of ubiquinol oxidase activity); Escherichia coli [Yang 2007]
- D29E (mutation in subunit cydB. Mutant is totally inactive, and hemes d and b595 are not present in the isolated enzyme); Escherichia coli [Yang 2007]
- E107D (mutation in subunit cydA. About 15% of the heme contant of wild-type, complete loss of ubiquinol oxidase activity); Escherichia coli [Yang 2007]
- E107Q (mutation in transmembrane helix III of subunit cydA. Mutant is totally inactive, but retains its hemes. Residue E107 is protonated at pH 7.6 and is perturbed by the reduction of the heme d/heme b595 binuclear center at the active site); Escherichia coli [Yang 2007]
- E257A (mutation of an acidic residue of subunit cydA at or near the quinol-binding site, mutation inactivates the enzyme but has no substantial influence on the Fourier transform infrared redox difference spectrum); Escherichia coli [Yang 2007]
- E99A (mutation in subunit cydA. Mutant is not able to confer the ability to grow aerobically to a strain that has no genomically encoded respiratory oxidases. Complete loss of heme d and heme b595 and of ubiquinol oxidase activity); Escherichia coli [Yang 2007]
- E99Q (mutation in subunit cydA. Mutant is not able to confer the ability to grow aerobically to a strain that has no genomically encoded respiratory oxidases. Complete loss of heme d and heme b595 and of ubiquinol oxidase activity); Escherichia coli [Yang 2007]

Subunits:
- the purified, enzymatically active cytochrome d complex solubilized in Triton X-100 is an alphabeta heterodimer; Escherichia coli [Miller 1988]
- dimer (1 * 58000, plus 1 * 43000, SDS-PAGE); Escherichia coli [Miller 1988]
- heterotrimer (1 * 57000 + 1 * 43000 + 1 * 4000, SDS-PAGE); Escherichia coli [Giuffre 2014]

Molecular weight:
- 145000 Da (sedimentation equilibrium study); Escherichia coli [Miller 1988]
- 43000 Da (1 * 58000, plus 1 * 43000, SDS-PAGE); Escherichia coli [Miller 1988]
- 58000 Da (1 * 58000, plus 1 * 43000, SDS-PAGE); Escherichia coli [Miller 1988]

pH optimum:
- 7; Escherichia coli [Al-Attar 2016]

pH range:
- 5.5 (35% of the activity at pH 7.0, substrate H2O2); Escherichia coli [Al-Attar 2016]

Cloning:
- expressed in Escherichia coli GO105/pTK1 cells; Escherichia coli [Borisov 2015]

Purification:
- preapration of highly pure and active enzyme; Escherichia coli [Al-Attar 2016]

Application:
- analysis (development of a mCherry-based fluorescent reporter for detection of cytochrome bd expression in Mycobacterium marinum. The expression reporter is suitable for monitoring mycobacterial cytochrome bd expression during mouse macrophage infection and in a zebrafish embryo infection model); Mycobacterium marinum [Boot 2017]
- medicine cytochrome bd-I respiratory oxidase is the main contributor to NO tolerance and host colonisation under microaerobic conditions. Uropathogenic Escherichia coli strains have acquired a host of specialized mechanisms to evade nitrosative stresses Escherichia coli; Escherichia coli [Shepherd 2016]

Names used:
- appB; Escherichia coli [Sturr 1996]
- bd-I type oxidase; Rhodopseudomonas palustris, Magnetospirillum fulvum, Escherichia coli, Bacillus subtilis, Rhodovulum sulfidophilum, Acetobacter pasteurianus, Rhodovulum sp. PH10, Pararhodospirillum photometricum [Degli Esposti 2015]
- CydA; Escherichia coli [Lenn 2008, Giuffre 2014, Forte 2016]
- CydAB; Salmonella sp., Corynebacterium glutamicum, Escherichia coli [Jones-Carson 2016, Toyoda 2016, Shepherd 2016]
- cydABDC (operon name); Corynebacterium glutamicum [Toyoda 2016]
- CydB; Escherichia coli [Lenn 2008, Giuffre 2014, Forte 2016]
- CydX; Escherichia coli [Giuffre 2014, Forte 2016]
- cytochrome bd; Escherichia coli, Salmonella sp., Mycolicibacterium smegmatis [Borisov 2015, Jones-Carson 2016, Lu 2015]
- cytochrome bd oxidase; Escherichia coli, Rhodopseudomonas palustris, Magnetospirillum fulvum, Bacillus subtilis, Rhodovulum sulfidophilum, Acetobacter pasteurianus, Rhodovulum sp. PH10, Pararhodospirillum photometricum, Streptomyces coelicolor [Giuffre 2014, Degli Esposti 2015, Dadashipour 2018]
- cytochrome bd-I; Escherichia coli [Giuffre 2014, Siletsky 2016]
- cytochrome bd-I complex; Escherichia coli [Lenn 2008]
- cytochrome bd-I oxidase; Escherichia coli [Lenn 2008]
- cytochrome bd-I respiratory oxidase; Escherichia coli [Shepherd 2016]
- cytochrome bd-I ubiquinol oxidase; Escherichia coli [Forte 2016]
- cytochrome bd-II oxidase subunit II; Escherichia coli [Sturr 1996]
- cytochrome bd-type quinol oxidase; Corynebacterium glutamicum, Mycolicibacterium smegmatis [Toyoda 2016, Lu 2015]

References:
[Lenn 2008] Lenn, T.; Leake, M.C.; Mullineaux, C.W. Clustering and dynamics of cytochrome bd-I complexes in the Escherichia coli plasma membrane in vivo (2008), Mol. Microbiol., 70, 1397-1407.
[Yang 2007] Yang, K.; Zhang, J.; Vakkasoglu, A.S.; Hielscher, R.; Osborne, J.P.; Hemp, J.; Miyoshi, H.; Hellwig, P.; Gennis, R.B. Glutamate 107 in subunit I of the cytochrome bd quinol oxidase from Escherichia coli is protonated and near the heme d/heme b595 binuclear center (2007), Biochemistry, 46, 3270-3278.
[Sturr 1996] Sturr, M.G.; Krulwich, T.A.; Hicks, D.B. Purification of a cytochrome bd terminal oxidase encoded by the Escherichia coli app locus from a delta cyo delta cyd strain complemented by genes from Bacillus firmus OF4 (1996), J. Bacteriol., 178, 1742-1749.
[Miller 1988] Miller, M.; Hermodson, M.; Gennis, R. The active form of the cytochrome d terminal oxidase complex of Escherichia coli is a heterodimer containing one copy of each of the two subunits (1988), J. Biol. Chem., 263, 5235-5240.
[Paulus 2012] Paulus, A.; Rossius, S.G.; Dijk, M.; de Vries, S. Oxoferryl-porphyrin radical catalytic intermediate in cytochrome bd oxidases protects cells from formation of reactive oxygen species (2012), J. Biol. Chem., 287, 8830-8838.
[Giuffre 2014] Giuffre, A.; Borisov, V.B.; Arese, M.; Sarti, P.; Forte, E. Cytochrome bd oxidase and bacterial tolerance to oxidative and nitrosative stress (2014), Biochim. Biophys. Acta, 1837, 1178-1187 .
[Borisov 2015] Borisov, V.B.; Forte, E.; Siletsky, S.A.; Sarti, P.; Giuffre, A. Cytochrome bd from Escherichia coli catalyzes peroxynitrite decomposition (2015), Biochim. Biophys. Acta, 1847, 182-188 .
[Degli Esposti 2015] Degli Esposti, M.; Rosas-Perez, T.; Servin-Garciduenas, L.E.; Bolanos, L.M.; Rosenblueth, M.; Martinez-Romero, E. Molecular evolution of cytochrome bd oxidases across proteobacterial genomes (2015), Genome Biol. Evol., 7, 801-820 .
[Jones-Carson 2016] Jones-Carson, J.; Husain, M.; Liu, L.; Orlicky, D.J.; Vazquez-Torres, A. Cytochrome bd-dependent bioenergetics and antinitrosative defenses in Salmonella pathogenesis (2016), mBio, 7, e02052-16.
[Toyoda 2016] Toyoda, K.; Inui, M. The extracytoplasmic function sigma factor sigma(C) regulates expression of a branched quinol oxidation pathway in Corynebacterium glutamicum (2016), Mol. Microbiol., 100, 486-509 .
[Korshunov 2016] Korshunov, S.; Imlay, K.R.; Imlay, J.A. The cytochrome bd oxidase of Escherichia coli prevents respiratory inhibition by endogenous and exogenous hydrogen sulfide (2016), Mol. Microbiol., 101, 62-77 .
[Siletsky 2016] Siletsky, S.A.; Rappaport, F.; Poole, R.K.; Borisov, V.B. Evidence for fast electron transfer between the high-spin haems in cytochrome bd-I from Escherichia coli (2016), PLoS ONE, 11, e0155186 .
[Lu 2015] Lu, P.; Heineke, M.H.; Koul, A.; Andries, K.; Cook, G.M.; Lill, H.; van Spanning, R.; Bald, D. The cytochrome bd-type quinol oxidase is important for survival of Mycobacterium smegmatis under peroxide and antibiotic-induced stress (2015), Sci. Rep., 5, 10333 .
[Shepherd 2016] Shepherd, M.; Achard, M.E.; Idris, A.; Totsika, M.; Phan, M.D.; Peters, K.M.; Sarkar, S.; Ribeiro, C.A.; Holyoake, L.V.; Ladakis, D.; Ulett, G.C.; Sweet, M.J.; Poole, R.K.; McEwan, A.G.; Schembri, M.A. The cytochrome bd-I respiratory oxidase augments survival of multidrug-resistant Escherichia coli during infection (2016), Sci. Rep., 6, 35285 .
[Siletsky 2017] Siletsky, S.A.; Dyuba, A.V.; Elkina, D.A.; Monakhova, M.V.; Borisov, V.B. Spectral-kinetic analysis of recombination reaction of heme centers of bd-type quinol oxidase from Escherichia coli with carbon monoxide (2017), Biochemistry, 82, 1354-1366 .
[Corbett 2017] Corbett, D.; Goldrick, M.; Fernandes, V.E.; Davidge, K.; Poole, R.K.; Andrew, P.W.; Cavet, J.; Roberts, I.S. Listeria monocytogenes has both a bd-type and an aa3 -type terminal oxidase which allow growth in different oxygen levels and both are important in infection (2017), Infect. Immun., 85, e00354 .
[Dadashipour 2018] Dadashipour, M.; Iwamoto, M.; Hossain, M.; Akutsu, J.; Zhang, Z.; Kawarabayasi, Y. Identification of a direct biosynthetic pathway for UDP-N-acetylgalactosamine from glucosamine-6-phosphate in thermophilic crenarchaeon Sulfolobus tokodaii (2018), J. Bacteriol., 200, e00239-18 .
[Forte 2016] Forte, E.; Borisov, V.B.; Falabella, M.; Colaco, H.G.; Tinajero-Trejo, M.; Poole, R.K.; Vicente, J.B.; Sarti, P.; Giuffre, A. The terminal oxidase cytochrome bd promotes sulfide-resistant bacterial respiration and growth (2016), Sci. Rep., 6, 23788 .
[Al-Attar 2016] Al-Attar, S.; Yu, Y.; Pinkse, M.; Hoeser, J.; Friedrich, T.; Bald, D.; De Vries, S. Cytochrome bd displays significant quinol peroxidase activity (2016), Sci. Rep., 6, 27631 .
[Boot 2017] Boot, M.; Jim, K.K.; Liu, T.; Commandeur, S.; Lu, P.; Verboom, T.; Lill, H.; Bitter, W.; Bald, D. A fluorescence-based reporter for monitoring expression of mycobacterial cytochrome bd in response to antibacterials and during infection (2017), Sci. Rep., 7, 10665 .